Reaction class: C1y-C2x:O1a-*:C1x+C1y-C1x+C2y; C1y-C2y:*-*:C1y+C1z+C5a-C2x+C1z+C5a
KEGG reaction class RC01093 (atom-type changes at the reaction centre, the different atoms and the matched atoms)

## Substrate-product pairs
* 16-Dehydroprogesterone / 16alpha-Hydroxyprogesterone
* 16alpha-Hydroxypregnenolone / 16,17-Didehydropregnenolone

## Reactions
* 16alpha-Hydroxyprogesterone <=> 16-Dehydroprogesterone + H2O (R04166)
* 16alpha-Hydroxypregnenolone <=> 16,17-Didehydropregnenolone + H2O (R05174)
